# Ubiquitin-conjugating enzyme E2 N (gene UBE2N, UniProt Q0P5K3, BMDBP00970)

Organism: Bos taurus
Type: enzyme
EC: 2.3.2.23
General function: Involved in ATP binding
Specific function: The UBE2V1-UBE2N and UBE2V2-UBE2N heterodimers catalyze the synthesis of non-canonical 'Lys-63'-linked polyubiquitin chains. This type of polyubiquitination does not lead to protein degradation by the proteasome. Mediates transcriptional activation of target genes. Plays a role in the control of progress through the cell cycle and differentiation. Plays a role in the error-free DNA repair pathway and contributes to the survival of cells after DNA damage. Acts together with the E3 ligases, HLTF and SHPRH, in the 'Lys-63'-linked poly-ubiquitination of PCNA upon genotoxic stress, which is required for DNA repair. Appears to act together with E3 ligase RNF5 in the 'Lys-63'-linked polyubiquitination of JKAMP thereby regulating JKAMP function by decreasing its association with components of the proteasome and ERAD. Promotes TRIM5 capsid-specific restriction activity and the UBE2V1-UBE2N heterodimer acts in concert with TRIM5 to generate 'Lys-63'-linked polyubiquitin chains which activate the MAP3K7/TAK1 complex which in turn results in the induction and expression of NF-kappa-B and MAPK-responsive inflammatory genes.

## Pathways
Protein modification; Protein ubiquitination

## Associated metabolites
L-Lysine